Increase, Lipid degradation leads to Increase, Liver steatosis
Key event relationship 3591, AOP-Wiki
Upstream event: Increase, Lipid degradation
Downstream event: Increase, Liver steatosis

Part of:
- DBDPE-induced DNA damage increase in liver leading to Non-alcoholic fatty liver disease via liver steatosis and inhibition of regeneration (AOP 591)